Mdh1 (MGI:MGI:97051)
Organism: Mus musculus
Type: Gene Ontology causal activity model

Other statements:
- Mdh1 (located in cytosol) [sequence orthology: GO_REF:0000008]
- Mdh1 (located in mitochondrion) [high throughput direct assay: PMID 18614015]